Reaction: 1,4-Benzoquinone + 6,7-Dimethyl-8-(1-D-ribityl)lumazine <-> Hydroquinone + 7-Hydroxy-6-methyl-8-ribityl lumazine (SABIO-RK)